MNXR135166: ADP-glucose:1,4-alpha-D-glucan 4-alpha-D-glucosyltransferase

Reaction: ADP-alpha-D-glucose (MNXM1105977) = ADP (MNXM40333)
Not balanced or not checked.
Compounds:
- ADP-alpha-D-glucose (MNXM1105977; chebi:57498), C16H23N5O15P2, charge -2, SMILES NC1=NC=NC2=C1N=CN2[C@@H]1O[C@H](COP(=O)([O-])OP(=O)([O-])O[C@H]2O[C@H](CO)[C@@H](O)[C@H](O)[C@H]2O)[C@@H](O)[C@H]1O
- ADP (MNXM40333; chebi:456216), C10H12N5O10P2, charge -3, SMILES NC1=NC=NC2=C1N=CN2[C@@H]1O[C@H](COP(=O)([O-])OP(=O)([O-])[O-])[C@@H](O)[C@H]1O
EC numbers: 2.4.1.21 (starch synthase)

The same reaction in each source database:
- ModelSEED rxn06165 (ADP-glucose:1,4-alpha-D-glucan 4-alpha-D-glucosyltransferase; ADP-glucose starch synthase; ADP-glucose synthase; ADP-glucose transglucosylase; ADP-glucose-starch glucosyltransferase; ADP-glucose:(1->4)-alpha-D-glucan 4-alpha-D-glucosyltransferase; ADPG starch synthetase; ADPG-starch glucosyltransferase; R02421; adenosine diphosphate glucose-starch glucosyltransferase; adenosine diphosphoglucose-starch glucosyltransferase; starch synthase (glycosyl-transferring); starch synthetase): ADPglucose = ADP
- ModelSEED rxn19862 (starch synthase (glycosyl-transferring); ADP-glucose starch synthase; ADP-glucose synthase; ADP-glucose transglucosylase; ADP-glucose-starch glucosyltransferase; ADP-glucose:(1->4)-alpha-D-glucan 4-alpha-D-glucosyltransferase; ADP-glucose:1,4-alpha-D-glucan 4-alpha-D-glucosyltransferase; ADPG starch synthetase; ADPG-starch glucosyltransferase; GLYCOGENSYN-RXN.d; adenosine diphosphate glucose-starch glucosyltransferase; adenosine diphosphoglucose-starch glucosyltransferase; starch synthetase): ADPglucose = ADP
